Pathway figure: The processes included in the insulin model
Paper: A methodology for global-sensitivity analysis of time-dependent outputs in systems biology modelling. T. Sumner, et al. J R Soc Interface. 2012 Sep 7;9(74):2156-2166. PMC3405739, Figure 2
Text mining of the figure suggests these Homo sapiens genes: XG, PI3, PTEN

Caption: Schematic of the processes included in the insulin model. Triangles represent the various states of the insulin receptor, x1–x7. The ovals represent the species in the post-receptor signalling pathway that are included as state variables in the model. The parameters identified as important by the sensitivity analysis are shown in bold. Phosphorylated (P) and unphosphorylated forms are modelled as separate species. IRS, insulin receptor substrate; PI3K, phosphoinositide 3-kinase, PI(3,4), PI(3,4,5) and PI(4,5) are phophoinositol lipids, Akt, protein kinase B, GSK3, glycogen synthase kinase.
